Source: MetaCyc pathway diagram

Processes:
1. H+ + trp => tryptamine + CO2
   catalysed by: L-tryptophan decarboxylase (needs or is activated by PLP) (inhibited by tryptamine); Tdc; DDC (needs or is activated by PLP) (inhibited by carbidopa); tryptophan decarboxylase; tryptophan decarboxylase (needs or is activated by PLP) (inhibited by iodoacetate, phenylhydrazine, Hg2+, borohydride, hydrogen cyanide); PsiD; AADC; tryptophan decarboxylase (needs or is activated by PLP) (inhibited by tryptamine, D-tryptophan, p-chloromercuribenzoate)
2. tryptamine + O2 + H2O => (indol-3-yl)acetaldehyde + hydrogen peroxide + ammonium
   catalysed by: MAO-A (needs or is activated by FAD [mitochondrial outer membrane]) (inhibited by clorgyline [mitochondrial outer membrane])
3. indole-3-ethanol + NADP+ => NADPH + H+ + (indol-3-yl)acetaldehyde
   catalysed by: ALR1
4. H2O + (indol-3-yl)acetaldehyde + NAD+ => (indol-3-yl)acetate + 2 H+ + NADH
   catalysed by: fatty aldehyde dehydrogenase [peroxisomal membrane]

The pathway described above is: L-tryptophan degradation X (mammalian, via tryptamine)

Identifier: PWY-6307
